Type: protein
Organism: Homo sapiens

Curated causal relations that act on it:
LY96 (Lymphocyte antigen 96) up-regulates the activity of [this protein] by binding.
  Evidence (PMID 25559892; Mus musculus, macrophage): Here we demonstrate that the extracellular TLR4 adaptor, myeloid differentiation factor 2 (MD-2), binds specifically to the cytokine-inducing disulfide isoform of [this protein], to the exclusion of other isoforms. Using MD-2-deficient mice, as well as MD-2 silencing in macrophages, we show a requirement for [this protein]-dependent TLR4 signaling.

CAMK4 (Calcium/calmodulin-dependent protein kinase type IV) up-regulates the activity of [this protein] by phosphorylation.
  Evidence (PMID 18802105; Homo sapiens): Collectively, our results demonstrate that CaMKIV promotes the nucleocytoplasmic shuttling of [this protein] and suggest that the process may be mediated through CaMKIV-dependent serine phosphorylation of [this protein].

Regulated entity: HMGB1
Identifier: P09429
Protein name: High mobility group protein B1